Compound: 9-Methyl-7-bromoeudistomin D
KEGG compound C13748
Also called: MBED

Properties
  Formula: C12H8Br2N2O
  Exact mass: 353.9003
  Mol weight: 356.0127

Cross-references
  CAS: 123363-40-6
  PubChem: 586337
  ChEBI: 34514
  NIKKAJI: J431.804H
